# Early endosome antigen 1 (gene EEA1, UniProt Q15075, HMDBP02426, locus 12q22); also called Endosome-associated protein p162, Zinc finger FYVE domain-containing protein 2

Organism: Homo sapiens
Location: Cytoplasm; Peripheral membrane protein; Early endosome membrane
General function: Involved in zinc ion binding
Specific function: Binds phospholipid vesicles containing phosphatidylinositol 3-phosphate and participates in endosomal trafficking
Domains: FYVE (PF01363)

## Associated metabolites
Guanosine triphosphate

## Gene Ontology
Component: cell part; intracellular
Function: ion binding; binding; transition metal ion binding; zinc ion binding; metal ion binding; cation binding

## References
PMID 16541075, PMID 7768953, PMID 9697774, PMID 10491193, PMID 10506127, PMID 10394369, PMID 10807926, PMID 11870209, PMID 12493736, PMID 11741531, PMID 11230696